# GABRG1
Organism: Homo sapiens
Protein name: Gamma-aminobutyric acid receptor subunit gamma-1

Ligands in cell-cell communication lists:
1. gamma-Aminobutyric acid: listed by MEBOCOST, MetaLinksDB; metabolite receptor; metabolite activation; score 958
2. Ethanol: listed by MetaLinksDB; metabolite inhibition; score 959
3. GABA (made or released through GAD1+GAD2+SLC32A1): listed by NeuronChatDB; Neurotransmitter